(GlcNAc)4 (Man)3
KEGG glycan G05889

Properties:
* Mass: 1317.2
* Composition: (GlcNAc)4 (Man)3

Cross-references:
* CCSD
* GlyTouCan: G61283FH
* JCGGDB: JCGG-STR012006
